Target: CDH9
Organism: Homo sapiens
Identifier: Q9ULB4
Protein name: Cadherin-9

Regulation collected from pathway and interaction resources:
1. Binding partners, no direction known: CDH10 [HPRD, SPIKE; PMID 10861224]

Intercellular roles and location: adhesion, cell adhesion, cell surface, plasma membrane, plasma membrane transmembrane, transmembrane, transmembrane predicted